Curated chemical-gene interactions, Comparative Toxicogenomics Database
Organism: organism not stated

The compound results in decreased activity of protein:
- PTK2B (PMID 28322340)

Effects on cell and tissue processes:
- the compound results in decreased I-kappaB kinase/NF-kappaB signaling (PMID 26134484)

Compound: Protein Kinase Inhibitors (MeSH D047428)
